CPD-17284 (cpd36373) in ModelSEED biochemistry

formula C20H31OR, charge 0; SMILES *C(=O)CCC/C=C\C/C=C\C/C=C\C/C=C\CCCCC

Synonyms: (5Z,8Z,11Z,14Z)-eicosatetraenoyl-containing glycerolipid; a [glycerolipid]-(5Z,8Z,11Z,14Z)-icosatetra-5,8,11,14-enoate; a [glycerolipid]-(5Z,8Z,11Z,14Z)-icosatetraenoate; a [glycerolipid]-all-cis-icosa-5,8,11,14-tetraenoate; a [glycerolipid]-arachidonate; a [glycerolipid]-arachidonic acid

MetaCyc CPD-17284; ChEBI 90077

Formed in:
- O2 + 2 H+ + 2 FERROCYTOCHROME-B5 + CPD-17283 <=> 2 H2O + 2 FERRICYTOCHROME-B5 + CPD-17284 (rxn42560, EC 1.14.19.30)
- O2 + 2 H+ + CPD-17283 + 2 Fe(II)-[cytochrome b5] <=> 2 H2O + CPD-17284 + 2 Fe(III)-[cytochrome b5] (rxn52243)
Consumed in:
- O2 + 2 H+ + 2 FERROCYTOCHROME-B5 + CPD-17284 <=> 2 H2O + 2 FERRICYTOCHROME-B5 + CPD-17282 (rxn41022)
- H2O + CPD-17284 <=> 2 H+ + Arachidonate + RH (rxn60066)